Pathway figure: Relevant mechanisms of lactylation in the development of cancer by modulating TME
Paper: New insights into the roles of lactylation in cancer. Yajun Zhu, et al. Front Pharmacol. 2024;15(NA). PMC11534861, F4
Text mining of the figure suggests these Homo sapiens genes: HIF1A, METTL3, VEGFA, FOXP3

Caption: The relevant mechanisms of lactylation in the development of cancer by modulating TME. Lactate can also be transported into cells via MCT1 and is converted to lactoyl-CoA, (a) which stimulates the expression of METTL3 in TIMs via H3K18 Kla lactylation and ultimately promotes the immunosuppressive capacity of TIMs. (b) Lactate accumulation and Kla promotes the expression of VEGFA and KIAA1199 via HIF-1α lactylation, thus participating in tumorigenesis via angiogenesis pathways. (c) Lactylation of MOESIN protein upregulates TGF-β signaling in Treg cells, thereby promoting the proliferation of Treg cells and enhancing the tumorigenesis
